Organism: Homo sapiens

Regulation collected from pathway and interaction resources:
1. TFAP2A (Transcription factor AP-2-alpha) induces transcription of [this gene product] [TransmiR; PMID 26202967]
2. TFAP2C (Transcription factor AP-2 gamma) induces transcription of [this gene product] [TransmiR; PMID 26202967]
3. TP63 (Tumor protein 63) induces transcription of [this gene product] [TransmiR; PMID 26202967]

Target: hsa-miR-944
Identifier: MIMAT0004987